MNXR158956: Oxidation of R-ibuprofen to 3-hydroxy-ibuprofen in heaptocytes

Reaction: 3-hydroxy R-ibuprofen (MNXM1091803) + NADP(+) (MNXM5) + H2O (WATER) = Ibuprofen-R (MNXM1093221) + O2 (MNXM735438) + NADPH (MNXM738702)
Not balanced or not checked.
Compounds:
- 3-hydroxy R-ibuprofen (MNXM1091803; biggM:3hibup__R)
- NADP(+) (MNXM5; chebi:58349), C21H25N7O17P3, charge -3, SMILES NC(=O)C1=CC=C[N+]([C@@H]2O[C@H](COP(=O)([O-])OP(=O)([O-])OC[C@H]3O[C@@H](N4C=NC5=C4N=CN=C5N)[C@H](OP(=O)([O-])[O-])[C@@H]3O)[C@@H](O)[C@H]2O)=C1
- H2O (WATER; mnx:WATER), H2O, charge 0, SMILES [H]O[H]
- Ibuprofen-R (MNXM1093221; biggM:ibup__R)
- O2 (MNXM735438; chebi:15379), O2, charge 0, SMILES O=O
- NADPH (MNXM738702; chebi:57783), C21H26N7O17P3, charge -4, SMILES NC(=O)C1=CN([C@@H]2O[C@H](COP(=O)([O-])OP(=O)([O-])OC[C@H]3O[C@@H](N4C=NC5=C4N=CN=C5N)[C@H](OP(=O)([O-])[O-])[C@@H]3O)[C@@H](O)[C@H]2O)C=CC1

The same reaction in each source database:
- BiGG IBUP_RCYP3hep (Oxidation of R-ibuprofen to 3-hydroxy-ibuprofen in heaptocytes): H2O H2O + Nicotinamide adenine dinucleotide phosphate + 3-hydroxy R-ibuprofen = H+ + Nicotinamide adenine dinucleotide phosphate - reduced + O2 O2 + Ibuprofen-R
